# 3-oxoacyl-[acyl-carrier-protein] reductase (fabG, UniProt P0AEK2)

Organism: Escherichia coli K-12
EC: 1.1.1.100

## Function
Involved in 3-oxoacyl-[acyl-carrier-protein] reductase (NADPH) activity. (3R)-3-hydroxyacyl-[acyl-carrier-protein] + NADP(+) = 3-oxoacyl-[acyl-carrier-protein] + NADPH.